L-seryl-[protein] (cpd43312) in ModelSEED biochemistry

Formed in:
- H2O + O-phospho-L-seryl-[protein] <=> Phosphate + L-seryl-[protein] (rxn49363)
- H2O + O(3)-[beta-D-galactosyl-(1->3)-N-acetyl-alpha-D-galactosaminyl]-L-seryl-[protein] <=> beta-D-Galactopyranosyl-(1->3)-N-acetyl-D-galactosamine + L-seryl-[protein] (rxn49985)
- H2O + 3-O-(N-acetyl-beta-D-glucosaminyl)-L-seryl-[protein] <=> N-Acetyl-D-glucosamine + L-seryl-[protein] (rxn52706)
- H2O + O-(ADP-D-ribosyl)-L-seryl-[protein] <=> ADPribose + L-seryl-[protein] (rxn54437)
- Glucose-1-phosphate + O-phospho-L-seryl-[protein] <=> D-glucose-1,6-biphosphate + L-seryl-[protein] (rxn56589)
Consumed in:
- L-seryl-[protein] <=> D-seryl-[protein] (rxn48636)
- Dolichyl beta-D-mannosyl phosphate + L-seryl-[protein] <=> H+ + Dolichyl phosphate + 3-O-(alpha-D-mannosyl)-L-seryl-[protein] (rxn49135)
- ATP + L-seryl-[protein] <=> ADP + H+ + O-phospho-L-seryl-[protein] (rxn49177)
- Dolichyl D-xylosyl phosphate + L-seryl-[protein] <=> H+ + Dolichyl phosphate + 3-O-(beta-D-xylosyl)-L-seryl-[protein] (rxn49203)
- UDP-GalNAc + L-seryl-[protein] <=> UDP + H+ + 3-O-[N-acetyl-alpha-D-galactosaminyl]-L-seryl-[protein] (rxn49582)
- UDP-N-acetylglucosamine + L-seryl-[protein] <=> UDP + H+ + 3-O-(N-acetyl-beta-D-glucosaminyl)-L-seryl-[protein] (rxn52713)
- UDP-xylose + L-seryl-[protein] <=> UDP + H+ + 3-O-(beta-D-xylosyl)-L-seryl-[protein] (rxn52909)
- ATP + L-seryl-[protein] <=> PPi + 3-O-(5'-adenylyl)-L-seryl-[protein] (rxn54413)
- NAD + L-seryl-[protein] <=> H+ + Nicotinamide + O-(ADP-D-ribosyl)-L-seryl-[protein] (rxn54431)
- Acetyl-CoA + L-seryl-[protein] <=> CoA + O-acetyl-L-seryl-[protein] (rxn54658)
- Aspirin + L-seryl-[protein] <=> SALC + O-acetyl-L-seryl-[protein] (rxn54675)
- UDP-N-acetylglucosamine + L-seryl-[protein] <=> UDP + H+ + 3-O-[N-acetyl-alpha-D-glucosaminyl]-L-seryl-[protein] (rxn54749)
- Octanoyl-CoA + L-seryl-[protein] <=> CoA + O-octanoyl-L-seryl-[protein] (rxn54767)
- Decanoyl-CoA + L-seryl-[protein] <=> CoA + O-decanoyl-L-seryl-[protein] (rxn54769)
- GDP-beta-L-fucose + L-seryl-[protein] <=> GDP + H+ + 3-O-(alpha-L-fucosyl)-L-seryl-[protein] (rxn55506)
- GTP + L-seryl-[protein] <=> GDP + H+ + O-phospho-L-seryl-[protein] (rxn55585)
- UTP + L-seryl-[protein] <=> PPi + uridylyl-L-seryl-[protein] (rxn55724)
- C26-CoA + L-seryl-[protein] <=> CoA + O-fatty acyl-L-seryl-[protein] (rxn56499)
- Butyryl-CoA + L-seryl-[protein] <=> CoA + O-butanoyl-L-seryl-[protein] (rxn56500)
- Pentanoyl-CoA + L-seryl-[protein] <=> CoA + O-pentanoyl-L-seryl-[protein] (rxn56501)
- Hexanoyl-CoA + L-seryl-[protein] <=> CoA + O-hexanoyl-L-seryl-[protein] (rxn56502)
- heptanoyl-CoA + L-seryl-[protein] <=> CoA + O-heptanoyl-L-seryl-[protein] (rxn56503)
- Nonanoyl-CoA + L-seryl-[protein] <=> CoA + O-nonanoyl-L-seryl-[protein] (rxn56504)
- Lauroyl-CoA + L-seryl-[protein] <=> CoA + O-dodecanoyl-L-seryl-[protein] (rxn56505)
- Myristoyl-CoA + L-seryl-[protein] <=> CoA + O-tetradecanoyl-L-seryl-[protein] (rxn56506)
- D-glucose-1,6-biphosphate + L-seryl-[protein] <=> alpha-D-Glucose 6-phosphate + O-phospho-L-seryl-[protein] (rxn56590)